Global gene profiling of aging lungs in Atp8b1 mutant mice
Global gene profiling of aging lungs in Atp8b1 mutant mice. Ramani Soundararajan, et al. Aging (Albany NY). 2016 Sep;8(9):2232-2250. PMC5076460, F6

The transcript encoding key molecules in this pathway, namely, RHOA, RHOH and Ras homologs were increased, whereas CREBBP, MYL3, Mlcp, and Ppp1r12 were decreased in aged Atp8b1 mutant mice. Symbols and Color Keys. In the Figures (-), upregulated genes are depicted in red and downregulated genes in green. The solid lines depict direct interaction and the dashed lines depict indirect interaction between genes. The arrow represents interaction between genes. The symbols represent the following. A= Activation, B= Binding, E= Expression, I= Inhibition, PP = Protein-Protein binding, P = Phosphorylation/Dephosphorylation, RB= regulation of binding, MB = Group/Complex membership.

Candidate Homo sapiens genes, from OCR of the figure and alias matching: CREBBP, MB, RHOA, RHOH, MYL3
